Pathway figure: Pathways enriched for genes associated with ovarian cancer
Paper: Identification of differentially expressed genes and signaling pathways in ovarian cancer by integrated bioinformatics analysis. Xiao Yang, et al. Onco Targets Ther. 2018;11:1457-1474. PMC5858852, F7
Candidate Homo sapiens genes, from OCR of the figure and alias matching: GLDC, BAMBI, HSD17B2, SOX17, ASS1, PSAT1, LPAR3, GFPT2, WNT2B, SFRP1, AOX1, SLC2A1, CSGALNACT1, ADH1C, FZD10, ATP6V1B1, MMP7, FGF13, ADH1B, GGT6, ALDH1A1, GADL1, CKS2, FGF9, MECOM

Caption: Significant pathway enrichment of DEGs.Note: Red represents the signaling pathway, green represents downregulated genes, blue represents signaling pathway, and red represents upregulated genes.Abbreviation: DEGs, differentially expressed genes.
